Organism: Deinococcus radiodurans (strain ATCC 13939 / DSM 20539 / JCM 16871 / CCUG 27074 / LMG 4051 / NBRC 15346 / NCIMB 9279 / VKM B-1422 / R1)

Sub-pathway: allantoate from (S)-allantoin
Step 1 of 1: Allantoinase, gene allB (DR_1153), UniProt Q9RV76, EC 3.5.2.5
  (S)-allantoin + H2O = allantoate + H(+) [RHEA:17029]
  Cofactors: Zn(2+)
  Function: Catalyzes the conversion of allantoin (5-ureidohydantoin) to allantoic acid by hydrolytic cleavage of the five-member hydantoin ring.
  Evidence for the pathway: by sequence model

Pathway: (S)-allantoin degradation (nitrogen metabolism) in Deinococcus radiodurans (strain ATCC 13939 / DSM 20539 / JCM 16871 / CCUG 27074 / LMG 4051 / NBRC 15346 / NCIMB 9279 / VKM B-1422 / R1).
